substance P + H2O = substance P(1-7) + L-Phe-Gly-L-Leu-L-Met-NH2
Rhea reaction RHEA:71467

Left side:
- substance P [substance P(3+)]: CHEBI:190692; formula C63H101N18O13S, charge 3; SMILES CSCC[C@H](NC(=O)[C@H](CC(C)C)NC(=O)CNC(=O)[C@H](Cc1ccccc1)NC(=O)[C@H](Cc1ccccc1)NC(=O)[C@H](CCC(N)=O)NC(=O)[C@H](CCC(N)=O)NC(=O)[C@@H]1CCCN1C(=O)[C@H](CCCC[NH3+])NC(=O)[C@@H]1CCCN1C(=O)[C@@H]([NH3+])CCCNC(N)=[NH2+])C(N)=O
- H2O [water]: CHEBI:15377; formula H2O, charge 0; SMILES O
Right side:
- substance P(1-7) [substance P(1-7)(2+)]: CHEBI:190695; formula C41H67N13O10, charge 2; SMILES NC(=[NH2+])NCCC[C@H]([NH3+])C(=O)N1CCC[C@H]1C(=O)N[C@@H](CCCC[NH3+])C(=O)N1CCC[C@H]1C(=O)N[C@@H](CCC(N)=O)C(=O)N[C@@H](CCC(N)=O)C(=O)N[C@@H](Cc1ccccc1)C(=O)[O-]
- L-Phe-Gly-L-Leu-L-Met-NH2 [L-Phe-Gly-L-Leu-L-Met-NH2(1+)]: CHEBI:190698; formula C22H36N5O4S, charge 1; SMILES CSCC[C@H](NC(=O)[C@H](CC(C)C)NC(=O)CNC(=O)[C@@H]([NH3+])Cc1ccccc1)C(N)=O
Reaction SMILES (left to right): CSCC[C@H](NC(=O)[C@H](CC(C)C)NC(=O)CNC(=O)[C@H](CC1=CC=CC=C1)NC(=O)[C@H](CC1=CC=CC=C1)NC(=O)[C@H](CCC(N)=O)NC(=O)[C@H](CCC(N)=O)NC(=O)[C@@H]1CCCN1C(=O)[C@H](CCCC[NH3+])NC(=O)[C@@H]1CCCN1C(=O)[C@@H]([NH3+])CCCNC(N)=[NH2+])C(N)=O.[H]O[H]>>NC(=[NH2+])NCCC[C@H]([NH3+])C(=O)N1CCC[C@H]1C(=O)N[C@@H](CCCC[NH3+])C(=O)N1CCC[C@H]1C(=O)N[C@@H](CCC(N)=O)C(=O)N[C@@H](CCC(N)=O)C(=O)N[C@@H](CC1=CC=CC=C1)C(=O)[O-].CSCC[C@H](NC(=O)[C@H](CC(C)C)NC(=O)CNC(=O)[C@@H]([NH3+])CC1=CC=CC=C1)C(N)=O
Status: approved, chemically balanced.

Enzymes curated in Swiss-Prot (6 proteins, 6 organisms):
- Homo sapiens (Human): MME, Neprilysin (P08473; physiological direction left-to-right; experimental; PMID:6208535)
- Mus musculus (Mouse): Mme, Neprilysin (Q61391; physiological direction left-to-right; by similarity)
- Oryctolagus cuniculus (Rabbit): MME, Neprilysin (P08049; physiological direction left-to-right; by similarity)
- Pongo abelii (Sumatran orangutan) (Pongo pygmaeus abelii): MME, Neprilysin (Q5RE69; physiological direction left-to-right; by similarity)
- Rattus norvegicus (Rat): Mme, Neprilysin (P07861; physiological direction left-to-right; by similarity)
- Sus scrofa (Pig): MME, Neprilysin (P19621; physiological direction left-to-right; by similarity)

Literature: PMID:6208535
